# Ersodetug (USAN/INN)
KEGG drug D12912

Properties:
* Formula: C6462H9960N1744O2018S56
* Exact mass: 146071.4721
* Mol weight: 146162.45
* Type: Peptide Monoclonal antibody
* Sequence: (Heavy chain) EVQLVETGGG VVQPGRSLRL SCAASGFTFS SYAMHWVRQA PGKGLEWVAV ISYDGSNKYY ADSVKGRFTI SRDNSKNTLY LQMNSLRAED TAVYYCARHE WGFGMDVWGQ GTTVTVSSAS TKGPSVFPLA PCSRSTSEST AALGCLVKDY FPEPVTVSWN SGALTSGVHT FPAVLQSSGL YSLSSVVTVT SSNFGTQTYT CNVDHKPSNT KVDKTVERKC CVECPPCPAP PVAGPSVFLF PPKPKDTLMI SRTPEVTCVV VDVSHEDPEV QFNWYVDGME VHNAKTKPRE EQFNSTFRVV SVLTVVHQDW LNGKEYKCKV SNKGLPAPIE KTISKTKGQP REPQVYTLPP SREEMTKNQV SLTCLVKGFY PSDIAVEWES NGQPENNYKT TPPMLDSDGS FFLYSKLTVD KSRWQQGNVF SCSVMHEALH NHYTQKSLSL SPGK (Light chain) DVVMTQSPLS LSVTLGQPAS ISCRSSLSLV YGDENTYLNW FQQRPGQSPR RLLYKVSDRD SGVPDRFSGS GSGTDFTLKI SRVEADDVGV YYCMQGTHWP YTFGQGTKLE IKRTVAAPSV FIFPPSDEQL KSGTASVVCL LNNFYPREAK VQWKVDNALQ SGNSQESVTE QDSKDSTYSL SSTLTLSKAD YEKHKVYACE VTHQGLSSPV TKSFNRGEC (Disulfide bridge: H22-H96, H132-L219, H145-H201, H220-H'220, H221-H'221, H224-H'224, H227-H'227, H258-H318, H364-H422, H'22-H'96, H'132-L'219, H'145-L'201, H'258-H'318, H'364-H'422, L23-L93, L139-L199, L'23-L'93, L'139-L'199)

Efficacy:
* Antihypoglycaemic, Insulin receptor allosteric inhibitor

Targets:
* INSR

Pathways of the targets:
* Insulin signaling pathway (hsa04910)

Comment:
* Treatment of hypoglycemia

Cross-references:
* CAS: 2410976-61-1
* PubChem: 497621325
